phosphogluconate dehydrogenase (decarboxylating) (EC 1.1.1.44): catalytic mechanism

The enzyme participates in the oxidative branch of the pentose phosphate pathway, whose main purpose is to produce NADPH and pentose for biosynthetic reactions. It catalyses the oxidative decarboxylation of 6-phosphogluconate to ribulose 5-phosphate and CO2, with concomitant reduction of NADP to NADPH.
Reference protein: 6-phosphogluconate dehydrogenase, decarboxylating, PGD (P00349) of Ovis aries (Sheep)
Reaction: 6-phosphonatooxy-D-gluconate (CHEBI:58759) + NADP(3-) (CHEBI:58349) => carbon dioxide (CHEBI:16526) + D-ribulose 5-phosphate(2-) (CHEBI:58121) + NADPH(4-) (CHEBI:57783)

Catalytic residues:
- His187 (His186 in PDB 2pgd chain A, CATH 1.10.1040.10): electrostatic stabiliser, promote heterolysis
- Ser129 (Ser128 in PDB 2pgd chain A, CATH 3.40.50.720): electrostatic stabiliser, promote heterolysis
- Lys184 (Lys183 in PDB 2pgd chain A, CATH 1.10.1040.10): proton acceptor, proton donor
- Asn188 (Asn187 in PDB 2pgd chain A, CATH 1.10.1040.10): electrostatic stabiliser, promote heterolysis
- Glu191 (Glu190 in PDB 2pgd chain A, CATH 1.10.1040.10): proton acceptor, proton donor

Mechanism proposal 1 (rating 3 of 3): The general base accepts a proton from the 3-hydroxyl group of 6PG concomitant with hydride transfer and then shuttles the proton between itself and the sugar oxygen throughout the reaction, ultimately accepting it as ribulose is formed. The general acid presumably plays a role in only the last of the three steps, namely, the tautomerisation of the enediol of ribulose 5-phosphate to the keto product.
Step 1. Lys183 abstracts a proton from the sugar substrate, eliminating a hydride ion, which is added to the NADP cosubstrate.
Step 2. The NADPH rotates away from the active centre. The substrate than undergoes decarboxylation and Lys183 donates a proton back to the intermediate.
Step 3. Carbon dioxide diffuses from the active site. Lys183 initiates an assisted keto-enol tautomerisation to form the final product which diffuses from the active site along with NADPH.
Step 4. Inferred return step to regenerate the active site protonation states. We assume that the proton can be directly transferred from Glu190 to Lys183.
Chemical components: inferred reaction step, overall product formed, native state of enzyme regenerated, hydride transfer, unimolecular elimination by the conjugate base, assisted keto-enol tautomerisation, decarboxylation, overall reactant used, proton transfer
References: Selective inhibition of Trypanosoma brucei 6-phosphogluconate dehydrogenase by high-energy intermediate and transition-state analogues. (PMID:15189039); Structural and mechanistic similarities of 6-phosphogluconate and 3-hydroxyisobutyrate dehydrogenases reveal a new enzyme family, the 3-hydroxyacid dehydrogenases. (PMID:8766712); doi:10.1021/bi00059a022; Glutamate 190 is a general acid catalyst in the 6-phosphogluconate-dehydrogenase-catalyzed reaction. (PMID:9843373); Crystal structure of Saccharomyces cerevisiae 6-phosphogluconate dehydrogenase Gnd1. (PMID:17570834); Catalytic mechanism of 6-phosphogluconate dehydrogenase: a theoretical investigation. (PMID:16571018); Role of the S128, H186, and N187 triad in substrate binding and decarboxylation in the sheep liver 6-phosphogluconate dehydrogenase reaction. (PMID:17042485); Energy cost for the proper ionization of active site residues in 6-phosphogluconate dehydrogenase from T. brucei. (PMID:24568863); Role of methionine-13 in the catalytic mechanism of 6-phosphogluconate dehydrogenase from sheep liver. (PMID:15709755); Lysine 183 is the general base in the 6-phosphogluconate dehydrogenase-catalyzed reaction. (PMID:10471272); Kinetic and chemical mechanisms of the sheep liver 6-phosphogluconate dehydrogenase. (PMID:8954568); Conformational changes associated with cofactor/substrate binding of 6-phosphogluconate dehydrogenase from Escherichia coli and Klebsiella pneumoniae: Implications for enzyme mechanism. (PMID:19686854); Proper orientation of the nicotinamide ring of NADP is important for the precatalytic conformational change in the 6-phosphogluconate dehydrogenase reaction. (PMID:18205398); Crystal structures of a bacterial 6-phosphogluconate dehydrogenase reveal aspects of specificity, mechanism and mode of inhibition by analogues of high-energy reaction intermediates. (PMID:17222187); A 2.8 A resolution structure of 6-phosphogluconate dehydrogenase from the protozoan parasite Trypanosoma brucei: comparison with the sheep enzyme accounts for differences in activity with coenzyme and substrate analogues. (PMID:9737929)
